A human disease entry

## Genes
* COX4I2 (cytochrome c oxidase subunit 4I2)

## Pathways
* Oxidative phosphorylation (hsa00190)

This disease is Exocrine pancreatic insufficiency, dyserythropoietic anemia, and calvarial hyperostosis.
KEGG disease H00920
Category: Inherited metabolic disorder, Mitochondrial disease

Patients with this disease suffer from exocrine pancreatic insufficiency, dyserythropoietic anemia, and calvarial hyperostosis. Mutations in COX4I2, an essential component of cytochrome c oxidase complex expressed in acinar cells, lead to failure to absorb fat and deficiency of fat-soluble vitamins.

## Classification
* Human diseases in ICD-11 classification > 05 Endocrine, nutritional or metabolic diseases > Metabolic disorders > Inborn errors of metabolism > 5C53  Inborn errors of energy metabolism

## Comment
* Shwachman-Bodian-Diamond, Pearson, and Johanson-Blizzard syndromes also show steatorrhea and malabsorption of lipid-soluble vitamin. In addition, Shwachman-Bodian-Diamond and Pearson syndromes are associated with hematologic dysfunction.

## Cross-references
* ICD-11: 5C53.2Y
* MeSH: C567195
* OMIM: 612714

## References
* Shteyer E et al. Exocrine pancreatic insufficiency, dyserythropoeitic anemia, and calvarial hyperostosis are caused by a mutation in the COX4I2 gene. Am J Hum Genet 84:412-7 (2009) PMID:19268275 [description, gene]
